Organism: Mus musculus
Source: miRTarBase
Content: experimentally tested microRNA to target interactions; genes are those of the organism named

Weak evidence from HITS-CLIP聽, PMID 24038734 (1):
- Zswim1 (zinc finger SWIM-type containing 1)

microRNA: hsa-miR-3115
